Regulon: PA2299 regulon
Species: Pseudomonas aeruginosa PAO1
Database: RegPrecise 3
Biological process: Alkanesulfonates utilization
Regulator family: GntR/Others
Regulator locus tag: PA2299
Regulog: PA2299 - Pseudomonadaceae
Regulator type: Transcription factor
Size: 8 genes in 1 operons
Method: comparative genomics reconstruction; positions are relative to the first gene's start codon

Regulated operons:
- PA2299-PA2298-PA2297-PA2296-PA2295-PA2294-PA2293-PA2292. Site: ACTTGTTATAACAAGT at -47 (score 6.4). Genes: PA2299: Putative alkanesulfonate metabolism utilization regulator, GntR family; PA2298: Putative reductase (alkanesulfonate metabolism); PA2297: Probable ferredoxin; PA2296: Alkanesulfonates ABC transporter, substrate-binding protein; PA2295: Alkanesulfonates ABC transporter, permease protein; PA2294: Alkanesulfonates ABC transporter, ATPase component; PA2293: FOG: HEAT repeat protein; PA2292: hypothetical protein.
